Reaction: hACE2 + SARS-CoV pseudovirus <-> hACE2 + SARS-CoV pseudovirus (SABIO-RK)

Homo sapiens: angiotensin-converting enzyme 2 (EC 3.4.17.23), S (P59594), ACE2 (Q9BYF1). Source: Characterization of the receptor-binding domain (RBD) of 2019 novel coronavirus: implication for development of RBD protein as a viral attachment inhibitor and vaccine (PMID 32203189).
  - hACE2 + SARS-CoV pseudovirus => SARS-CoV pseudovirus + hACE2; inhibited by Spike glycoprotein RBD
Homo sapiens: angiotensin-converting enzyme 2 (EC 3.4.17.23), ACE2 (Q9BYF1), S (P59594), S (P0DTC2). Source: Characterization of the receptor-binding domain (RBD) of 2019 novel coronavirus: implication for development of RBD protein as a viral attachment inhibitor and vaccine (PMID 32203189).
  - SARS-CoV pseudovirus + hACE2 => SARS-CoV pseudovirus + hACE2; inhibited by Spike glycoprotein RBD